Text mining of the figure suggests these Homo sapiens genes: DDC, AANAT, ASMT

Caption: Biosynthetic pathway of melatonin from tryptophan in plants. The enzymes of the respective steps are as follows: TDC: tryptophan decarboxylase; T5H: tryptamine 5-hydroxylase; SNAT: serotonin-N-acetyltransferase; AANAT: arylalkylamine N-acetyltransferase; ASMT: N-acetylserotonin methyltransferase; HIOMT: hydroxyindole-O-methyltransferase; AADC: aromatic-L-amino-acid decarboxylase; TPH: tryptophan hydroxylase; ASDAC: N-acetylserotonin deacetylase; IAA: indole-3-acetic acid.
Paper: The Role of Melatonin in Salt Stress Responses. Junpeng Li, et al. Int J Mol Sci. 2019 Apr;20(7):1735. PMC6479358, F1
Pathway figure: Biosynthetic pathway of melatonin from tryptophan in plants
